RHEA:71287: L-arginine(out) + chloride(out) + 2 Na(+)(out) = L-arginine(in) + chloride(in) + 2 Na(+)(in)

Left side:
- L-arginine [L-argininium(1+)] (outside): CHEBI:32682; formula C6H15N4O2, charge 1; SMILES NC(=[NH2+])NCCC[C@H]([NH3+])C(=O)[O-]
- chloride (outside): CHEBI:17996; formula Cl, charge -1; SMILES [Cl-]
- 2 x Na(+) [sodium(1+)] (outside): CHEBI:29101; formula Na, charge 1; SMILES [Na+]
Right side:
- L-arginine [L-argininium(1+)] (inside): CHEBI:32682; formula C6H15N4O2, charge 1; SMILES NC(=[NH2+])NCCC[C@H]([NH3+])C(=O)[O-]
- chloride (inside): CHEBI:17996; formula Cl, charge -1; SMILES [Cl-]
- 2 x Na(+) [sodium(1+)] (inside): CHEBI:29101; formula Na, charge 1; SMILES [Na+]
Reaction SMILES (left to right): NC(=[NH2+])NCCC[C@H]([NH3+])C(=O)[O-].[Cl-].[Na+].[Na+]>>NC(=[NH2+])NCCC[C@H]([NH3+])C(=O)[O-].[Cl-].[Na+].[Na+]
Status: approved, transport across a membrane, chemically balanced.

Enzymes curated in Swiss-Prot (2 proteins, 2 organisms):
- Homo sapiens (Human): SLC6A14, Sodium- and chloride-dependent neutral and basic amino acid transporter B(0+) (Q9UN76; experimental; PMID:10446133)
- Mus musculus (Mouse): Slc6a14, Sodium- and chloride-dependent neutral and basic amino acid transporter B(0+) (Q9JMA9; by similarity)

Literature: PMID:21771784, PMID:10446133, PMID:11846403
